Regulator: NFATC4 (nuclear factor of activated T cells 4)
Organism: Homo sapiens
Source: CollecTRI2
Regulator class: DNA-binding transcription factor
Content: signed links from curated resources and from text mining of abstracts (ExTRI2); counts in brackets are statements of an increase or a decrease

Activated targets (66):
- CTSD (cathepsin D): ExTRI2, NTNU Curated (2 up, 0 down); PMID 16219765
- CDKN1A (cyclin dependent kinase inhibitor 1A): ExTRI2; PMID 34192554
- LEP (leptin): ExTRI2; PMID 16908540
- KCND2 (potassium voltage-gated channel subfamily D member 2): ExTRI2; PMID 27307045
- BACE1 (beta-secretase 1): ExTRI2; PMID 25663301
- TFF1 (trefoil factor 1): ExTRI2, NTNU Curated (2 up, 0 down); PMID 16219765
- CXCL10 (C-X-C motif chemokine ligand 10): ExTRI2 (3 up, 0 down); PMID 29637744, 26527057
- TNF (tumor necrosis factor): ExTRI2, CytReg (12 up, 0 down); PMID 17242187, 16489119, 17522069, 19784808, 21726630
- CGA (glycoprotein hormones, alpha polypeptide): NTNU Curated; PMID 21986493
- NFATC2 (nuclear factor of activated T cells 2): ExTRI2; PMID 36624121
- CDKN2A (cyclin dependent kinase inhibitor 2A): ExTRI2; PMID 34192554
- CLSTN2 (calsyntenin 2): ExTRI2; PMID 17341303
- NPPA (natriuretic peptide A): ExTRI2, GEREDB (3 up, 0 down); PMID 19560554
- CCND1 (cyclin D1): ExTRI2 (2 up, 0 down); PMID 16645724
- CASP3 (caspase 3): ExTRI2; PMID 19784808
- SPP1 (secreted phosphoprotein 1): ExTRI2 (2 up, 0 down); PMID 25758355, 32717288
- ITPR1 (inositol 1,4,5-trisphosphate receptor type 1): ExTRI2 (6 up, 0 down); PMID 35150145, 22686291, 18184313, 23597509, 27588468, 25219476
- NOS2 (nitric oxide synthase 2): ExTRI2 (3 up, 0 down); PMID 16475165, 16718377
- ALPI (alkaline phosphatase, intestinal): ExTRI2; PMID 21148296
- NFATC4 (nuclear factor of activated T cells 4): NTNU Curated; PMID 17108007
- NR4A1 (nuclear receptor subfamily 4 group A member 1): ExTRI2; PMID 21986493
- GPC6 (glypican 6): SIGNOR (2 up, 0 down); PMID 21871017
- IGHMBP2 (immunoglobulin mu DNA binding protein 2): ExTRI2; PMID 23178899
- CYP11B2 (cytochrome P450 family 11 subfamily B member 2): ExTRI2 (3 up, 0 down); PMID 37310791, 8090507
- SENP1 (SUMO specific peptidase 1): ExTRI2 (2 up, 0 down); PMID 34748762, 25446185
- GJA1 (gap junction protein alpha 1): NTNU Curated; PMID 21606195
- PTGS2 (prostaglandin-endoperoxide synthase 2): ExTRI2, SIGNOR, GEREDB (15 up, 0 down); PMID 21871017, 16803872, 16718377, 16475165, 16465436, 16809336
- SELE (selectin E): ExTRI2; PMID 26527057
- ACHE (acetylcholinesterase (Yt blood group)): ExTRI2, GEREDB (3 up, 0 down); PMID 17320203
- TRPC6 (transient receptor potential cation channel subfamily C member 6): ExTRI2 (4 up, 0 down); PMID 28729555
- CASP10 (caspase 10): ExTRI2; PMID 19784808
- CCL2 (C-C motif chemokine ligand 2): ExTRI2 (3 up, 0 down); PMID 29637744, 26527057
- PARP1 (poly(ADP-ribose) polymerase 1): ExTRI2; PMID 19784808
- HMOX1 (heme oxygenase 1): ExTRI2 (2 up, 0 down); PMID 21198546
- ADSS1 (adenylosuccinate synthase 1): GEREDB; PMID 10636885
- NPPB (natriuretic peptide B): ExTRI2 (2 up, 1 down); PMID 30670969, 26118953, 22198280
- RETN (resistin): ExTRI2; PMID 16908540
- SLC9A1 (solute carrier family 9 member A1): ExTRI2; PMID 25758355
- ESR1 (estrogen receptor 1): ExTRI2, GEREDB (2 up, 2 down); PMID 17194453, 16219765
- TNFRSF1A (TNF receptor superfamily member 1A): ExTRI2; PMID 19784808
- MYOCD (myocardin): ExTRI2; PMID 27155398
- VCAM1 (vascular cell adhesion molecule 1): ExTRI2 (2 up, 0 down); PMID 29225169
- CXCL11 (C-X-C motif chemokine ligand 11): ExTRI2; PMID 26527057
- EGR2 (early growth response 2): ExTRI2; PMID 19179536
- FST (follistatin): ExTRI2; PMID 36795892
- VEGFA (vascular endothelial growth factor A): ExTRI2, NTNU Curated (4 up, 0 down); PMID 23390317
- MYOZ1 (myozenin 1): GEREDB, Pavlidis2021 (2 up, 0 down); PMID 17341303
- MUC5AC (mucin 5AC, oligomeric mucus/gel-forming): ExTRI2 (2 up, 0 down); PMID 24583134
- CDH2 (cadherin 2): ExTRI2; PMID 22761414
- NKX2-5 (NK2 homeobox 5): ExTRI2; PMID 22761414
- ICAM1 (intercellular adhesion molecule 1): ExTRI2; PMID 29225169
- ID2 (inhibitor of DNA binding 2): ExTRI2; PMID 26235896
- BDNF (brain derived neurotrophic factor): ExTRI2, GEREDB (2 up, 0 down); PMID 19955386, 20219645, 17488277
- H2AX (H2A.X variant histone): ExTRI2; PMID 34192554
- FASLG (Fas ligand): ExTRI2 (3 up, 0 down); PMID 24362677, 15644446, 23852416
- COL1A1 (collagen type I alpha 1 chain): ExTRI2, GEREDB (2 up, 0 down); PMID 17430895
- MYOZ2 (myozenin 2): GEREDB, Pavlidis2021 (2 up, 0 down); PMID 17341303
- IGF1 (insulin like growth factor 1): ExTRI2; PMID 17229811
- CXCR4 (C-X-C motif chemokine receptor 4): ExTRI2; PMID 25514788
- GATA4 (GATA binding protein 4): ExTRI2; PMID 25758355
- BMP2 (bone morphogenetic protein 2): ExTRI2 (2 up, 0 down); PMID 29391507
- SOX9 (SRY-box transcription factor 9): ExTRI2; PMID 26697077
- ESR2 (estrogen receptor 2): ExTRI2, GEREDB (3 up, 2 down); PMID 17194453, 16219765
- APP (amyloid beta precursor protein): ExTRI2; PMID 25663301
- HMGA1 (high mobility group AT-hook 1): ExTRI2; PMID 34192554
- MYH7 (myosin heavy chain 7): ExTRI2; PMID 22761414

Repressed targets (16):
- ADIPOQ (adiponectin, C1Q and collagen domain containing): ExTRI2, GOA (1 up, 7 down); PMID 16644691, 32956869, 18086672
- AXIN2 (axin 2): GOA; PMID 21880741
- B3GAT3 (beta-1,3-glucuronyltransferase 3): ExTRI2, GEREDB (0 up, 2 down); PMID 19147493
- CDKN1B (cyclin dependent kinase inhibitor 1B): ExTRI2; PMID 21148296
- CTH (cystathionine gamma-lyase): ExTRI2; PMID 37364904
- DKK1 (dickkopf Wnt signaling pathway inhibitor 1): GOA; PMID 21880741
- GAP43 (growth associated protein 43): ExTRI2, NTNU Curated (0 up, 5 down); PMID 19443652
- IL12B (interleukin 12B): CytReg; PMID 12876285
- IL2 (interleukin 2): ExTRI2 (1 up, 3 down); PMID 8335913, 29180489
- LCN2 (lipocalin 2): ExTRI2, GEREDB (0 up, 2 down); PMID 20101218
- MYC (MYC proto-oncogene, bHLH transcription factor): ExTRI2; PMID 32182216
- PDGFRB (platelet derived growth factor receptor beta): ExTRI2; PMID 23413263
- PPARG (peroxisome proliferator activated receptor gamma): ExTRI2 (1 up, 2 down); PMID 34192554, 11997522
- PTEN (phosphatase and tensin homolog): ExTRI2 (1 up, 1 down); PMID 21148296
- RIPK3 (receptor interacting serine/threonine kinase 3): ExTRI2; PMID 34474091
- TNFSF10 (TNF superfamily member 10): ExTRI2, CytReg (1 up, 1 down); PMID 21603612

Targets with no sign in the literature, given a positive sign by the database's default rules (7):
- TRIM17 (tripartite motif containing 17): ExTRI2; PMID 25215946
- MIR140 (microRNA 140): ExTRI2; PMID 24257415
- TCF7L2 (transcription factor 7 like 2): ExTRI2; PMID 29977601
- GABRA4 (gamma-aminobutyric acid type A receptor subunit alpha4): ExTRI2; PMID 24948817
- GABRA2 (gamma-aminobutyric acid type A receptor subunit alpha2): ExTRI2; PMID 24948817
- MYH6 (myosin heavy chain 6): ExTRI2; PMID 19633193
- GRIA2 (glutamate ionotropic receptor AMPA type subunit 2): ExTRI2; PMID 20219645
